MNXR166109: glucuronosyl-N-acetylgalactosaminyl-proteoglycan 4-beta-N-acetylgalactosaminyltransferase

Reaction: 3-O-(beta-D-GlcA-(1->3)-beta-D-GalNAc-(1->4)-beta-D-GlcA-(1->3)-beta-D-Gal-(1->3)-beta-D-Gal-(1->4)-beta-D-Xyl)-L-seryl-[protein] + UDP-N-acetyl-alpha-D-galactosamine = 3-O-(beta-D-GalNAc-(1->4)-beta-D-GlcA-(1->3)-beta-D-GalNAc-(1->4)-beta-D-GlcA-(1->3)-beta-D-Gal-(1->3)-beta-D-Gal-(1->4)-beta-D-Xyl)-L-seryl-[protein] + UDP
Not balanced or not checked.
Compounds:
- 3-O-(beta-D-GlcA-(1->3)-beta-D-GalNAc-(1->4)-beta-D-GlcA-(1->3)-beta-D-Gal-(1->3)-beta-D-Gal-(1->4)-beta-D-Xyl)-L-seryl-[protein] (MNXM1090820; rheaG:14058)
- UDP-N-acetyl-alpha-D-galactosamine (MNXM1100890; chebi:67138), C17H25N3O17P2, charge -2, SMILES CC(=O)N[C@H]1[C@@H](OP(=O)([O-])OP(=O)([O-])OC[C@H]2O[C@@H](N3C=CC(=O)NC3=O)[C@H](O)[C@@H]2O)O[C@H](CO)[C@H](O)[C@@H]1O
- 3-O-(beta-D-GalNAc-(1->4)-beta-D-GlcA-(1->3)-beta-D-GalNAc-(1->4)-beta-D-GlcA-(1->3)-beta-D-Gal-(1->3)-beta-D-Gal-(1->4)-beta-D-Xyl)-L-seryl-[protein] (MNXM1090821; rheaG:14059)
- UDP (MNXM1102128; chebi:58223), C9H11N2O12P2, charge -3, SMILES O=C1C=CN([C@@H]2O[C@H](COP(=O)([O-])OP(=O)([O-])[O-])[C@@H](O)[C@H]2O)C(=O)N1
EC numbers: 2.4.1.175 (glucuronosyl-N-acetylgalactosaminyl-proteoglycan 4-beta-N-acetylgalactosaminyltransferase)

The same reaction in each source database:
- Rhea 20800: 3-O-(beta-D-GlcA-(1->3)-beta-D-GalNAc-(1->4)-beta-D-GlcA-(1->3)-beta-D-Gal-(1->3)-beta-D-Gal-(1->4)-beta-D-Xyl)-L-seryl-[protein] + UDP-N-acetyl-alpha-D-galactosamine = 3-O-(beta-D-GalNAc-(1->4)-beta-D-GlcA-(1->3)-beta-D-GalNAc-(1->4)-beta-D-GlcA-(1->3)-beta-D-Gal-(1->3)-beta-D-Gal-(1->4)-beta-D-Xyl)-L-seryl-[protein] + UDP + H(+)
